Chorismate biosynthesis in Rhizobium etli (strain CIAT 652)

Class: Metabolic intermediate biosynthesis

Sub-pathway: chorismate from D-erythrose 4-phosphate and phosphoenolpyruvate
Step 2 of 7: 3-dehydroquinate synthase, gene aroB (RHECIAT_CH0004096), UniProt B3PPF1, EC 4.2.3.4
  7-phospho-2-dehydro-3-deoxy-D-arabino-heptonate = 3-dehydroquinate + phosphate [RHEA:21968]
  Cofactors: Co(2+), Zn(2+), NAD(+)
  Location: Cytoplasm
  Function: Catalyzes the conversion of 3-deoxy-D-arabino-heptulosonate 7-phosphate (DAHP) to dehydroquinate (DHQ).
  Evidence for the pathway: by sequence model
Step 3 of 7: 3-dehydroquinate dehydratase, gene aroQ (RHECIAT_CH0001957), UniProt B3PXY7, EC 4.2.1.10
  3-dehydroquinate = 3-dehydroshikimate + H2O [RHEA:21096]
  Function: Catalyzes a trans-dehydration via an enolate intermediate.
  Evidence for the pathway: by sequence model
Step 4 of 7: Shikimate dehydrogenase (NADP(+)), gene aroE (RHECIAT_CH0000004), UniProt B3PVT4, EC 1.1.1.25
  shikimate + NADP(+) = 3-dehydroshikimate + NADPH + H(+) [RHEA:17737]
  Evidence for the pathway: by sequence model
Step 6 of 7: 3-phosphoshikimate 1-carboxyvinyltransferase, gene aroA (RHECIAT_CH0000975), UniProt B3PRH7, EC 2.5.1.19
  3-phosphoshikimate + phosphoenolpyruvate => 5-O-(1-carboxyvinyl)-3-phosphoshikimate + phosphate [RHEA:21256]
  Location: Cytoplasm
  Evidence for the pathway: by sequence model
Step 7 of 7: Chorismate synthase, gene aroC (RHECIAT_CH0001031), UniProt B3PS94, EC 4.2.3.5
  5-O-(1-carboxyvinyl)-3-phosphoshikimate = chorismate + phosphate [RHEA:21020]
  Cofactors: FMNH2
  Evidence for the pathway: by sequence model
